RHEA:68140: 2,5-hexanedione + 2 NADPH + 2 H(+) = (2R,5R)-hexanediol + 2 NADP(+)

Left side:
- 2,5-hexanedione: CHEBI:85014; formula C6H10O2, charge 0; SMILES CC(=O)CCC(C)=O
- 2 x NADPH [NADPH(4−)]: CHEBI:57783; formula C21H26N7O17P3, charge -4; SMILES NC(=O)C1=CN([C@@H]2O[C@H](COP(=O)([O-])OP(=O)([O-])OC[C@H]3O[C@@H](n4cnc5c(N)ncnc54)[C@H](OP(=O)([O-])[O-])[C@@H]3O)[C@@H](O)[C@H]2O)C=CC1
- 2 x H(+) [hydron]: CHEBI:15378; formula H, charge 1; SMILES [H+]
Right side:
- (2R,5R)-hexanediol: CHEBI:177024; formula C6H14O2, charge 0; SMILES C[C@@H](O)CC[C@@H](C)O
- 2 x NADP(+) [NADP(3−)]: CHEBI:58349; formula C21H25N7O17P3, charge -3; SMILES NC(=O)c1ccc[n+]([C@@H]2O[C@H](COP(=O)([O-])OP(=O)([O-])OC[C@H]3O[C@@H](n4cnc5c(N)ncnc54)[C@H](OP(=O)([O-])[O-])[C@@H]3O)[C@@H](O)[C@H]2O)c1
Reaction SMILES (left to right): CC(=O)CCC(C)=O.NC(=O)C1=CN([C@@H]2O[C@H](COP(=O)([O-])OP(=O)([O-])OC[C@H]3O[C@@H](N4C=NC5=C4N=CN=C5N)[C@H](OP(=O)([O-])[O-])[C@@H]3O)[C@@H](O)[C@H]2O)C=CC1.NC(=O)C1=CN([C@@H]2O[C@H](COP(=O)([O-])OP(=O)([O-])OC[C@H]3O[C@@H](N4C=NC5=C4N=CN=C5N)[C@H](OP(=O)([O-])[O-])[C@@H]3O)[C@@H](O)[C@H]2O)C=CC1.[H+].[H+]>>C[C@@H](O)CC[C@@H](C)O.NC(=O)C1=CC=C[N+]([C@@H]2O[C@H](COP(=O)([O-])OP(=O)([O-])OC[C@H]3O[C@@H](N4C=NC5=C4N=CN=C5N)[C@H](OP(=O)([O-])[O-])[C@@H]3O)[C@@H](O)[C@H]2O)=C1.NC(=O)C1=CC=C[N+]([C@@H]2O[C@H](COP(=O)([O-])OP(=O)([O-])OC[C@H]3O[C@@H](N4C=NC5=C4N=CN=C5N)[C@H](OP(=O)([O-])[O-])[C@@H]3O)[C@@H](O)[C@H]2O)=C1
Status: approved, chemically balanced.
Gene Ontology function: GO:0004090 carbonyl reductase (NADPH) activity
Comment: Evidence for this reaction published in: DOI=10.1080/10242420600893827 Weckbecker A., Hummel W. Cloning, expression, and characterization of an (R)-specific alcohol dehydrogenase from Lactobacillus kefir. Biocatal. Biotrans. 24:380-389 (2006)
Specific form of: a secondary alcohol + NADP(+) = a ketone + NADPH + H(+) (RHEA:19257)

Enzymes curated in Swiss-Prot (1 proteins, 1 organisms):
- Lentilactobacillus kefiri (Lactobacillus kefiri): adh, NADP-dependent (R)-specific alcohol dehydrogenase (Q6WVP7; experimental)
